hsa-miR-6741-5p
Homo sapiens, miRTarBase

Content: experimentally tested microRNA to target interactions; genes are those of the organism named

Weak evidence from HITS-CLIP, PMID 19536157 (1):
- MAPT (microtubule associated protein tau)

Weak evidence from HITS-CLIP, PMID 23313552 (2):
KIAA1328, ANP32B

Weak evidence from HITS-CLIP, PMID 23824327 (19):
PEX2, RBMS2, RDH10, MICOS10, TTC28, SLC38A7, XPNPEP3, SLC25A33, SERPINH1, HAUS5, METTL8, ATP5MC3, ZNF107, DSN1, TBCK, INMT, NMNAT1, SACK1F, ARK2C

Weak evidence from HITS-CLIP, PMID 24906430 (1):
TRIOBP

Weak evidence from HITS-CLIP, PMID 28735896 (1):
- ITPA (inosine triphosphatase)

Weak evidence from PAR-CLIP, HITS-CLIP, PMID 21572407 (1):
- ULK1 (unc-51 like autophagy activating kinase 1)

Weak evidence from PAR-CLIP, PMID 20371350 (2):
CDC50B, SLC25A44

Weak evidence from PAR-CLIP, PMID 21572407 (3):
CLIP1, SYNM, YOD1

Weak evidence from PAR-CLIP, PMID 22012620 (2):
MYBPC1, C6orf89

Weak evidence from PAR-CLIP, PMID 23446348 (7):
NACC2, CHAF1B, SGMS2, H2AC20, SGPL1, VPS8, DIABLO

Weak evidence from PAR-CLIP, PMID 23592263 (3):
ARMCX6, PRRT2, TAOK1

Weak evidence from PAR-CLIP, PMID 24398324 (3):
EEF2, KMT2D, USP14

Weak evidence from PAR-CLIP, PMID 26701625 (12):
- CHERP (calcium homeostasis endoplasmic reticulum protein)
- CLUH (CLUH binding protein of NUMT mRNA)
- FOSL1 (FOS like 1, AP-1 transcription factor subunit)
- FOXK1 (forkhead box K1)
- LDLR (low density lipoprotein receptor)
- NCS1 (neuronal calcium sensor 1)
- PLXNA1 (plexin A1)
- PTMA (prothymosin alpha)
- PTPN9 (protein tyrosine phosphatase non-receptor type 9)
- SARS1 (seryl-tRNA synthetase 1)
- SF1 (splicing factor 1)
- SIRPA (signal regulatory protein alpha)

Weak evidence from PAR-CLIP, PMID 27292025 (4):
REEP4, SCARA3, VDR, ZNF747
